Organism: Campylobacter hominis (strain ATCC BAA-381 / DSM 21671 / CCUG 45161 / LMG 19568 / NCTC 13146 / CH001A)

Sub-pathway: biotin from 7,8-diaminononanoate
Step 2 of 2: Biotin synthase, gene bioB (CHAB381_0711), UniProt A7I1A0, EC 2.8.1.6
  (4R,5S)-dethiobiotin + (sulfur carrier)-SH + 2 reduced [2Fe-2S]-[ferredoxin] + 2 S-adenosyl-L-methionine = (sulfur carrier)-H + biotin + 2 5'-deoxyadenosine + 2 L-methionine + 2 oxidized [2Fe-2S]-[ferredoxin] [RHEA:22060]
  Cofactors: [4Fe-4S] cluster, [2Fe-2S] cluster
  Function: Catalyzes the conversion of dethiobiotin (DTB) to biotin by the insertion of a sulfur atom into dethiobiotin via a radical-based mechanism.
  Evidence for the pathway: by sequence model

Pathway: biotin biosynthesis (cofactor biosynthesis) in Campylobacter hominis (strain ATCC BAA-381 / DSM 21671 / CCUG 45161 / LMG 19568 / NCTC 13146 / CH001A).
